Pathway: dUMP biosynthesis
Organism: Escherichia coli (strain ATCC 8739 / DSM 1576 / NBRC 3972 / NCIMB 8545 / WDCM 00012 / Crooks)

Class: Pyrimidine metabolism

Sub-pathway: dUMP from dCTP (dUTP route)
Step 1 of 2: dCTP deaminase, gene dcd (EcolC_1576), UniProt B1IZ09, EC 3.5.4.13
  dCTP + H2O + H(+) = dUTP + NH4(+) [RHEA:22680]
  Evidence for the pathway: by sequence model
Step 2 of 2: Deoxyuridine 5'-triphosphate nucleotidohydrolase, gene dut (EcolC_0071), UniProt B1IYW0, EC 3.6.1.23
  dUTP + H2O = dUMP + diphosphate + H(+) [RHEA:10248]
  Cofactors: Mg(2+)
  Function: This enzyme is involved in nucleotide metabolism: it produces dUMP, the immediate precursor of thymidine nucleotides and it decreases the intracellular concentration of dUTP so that uracil cannot be incorporated into DNA.
  Evidence for the pathway: by sequence model
